superpathway of butirocin biosynthesis

17 reactions in ModelSEED biochemistry, ordered through shared intermediates.

1. D-glucose-6-phosphate phosphate-lyase (2-deoxy-scyllo-inosose-forming) (rxn14008): D-glucose-6-phosphate => Phosphate + 2-Deoxyinosose. EC 4.2.3.-, 4.2.3.124
2. L-glutamine:2-deoxy-scyllo-inosose aminotransferase (rxn15844): L-Glutamine + 2-Deoxyinosose <=> 2-Oxoglutaramate + 2-Deoxy-scyllo-inosamine. EC 2.6.1.-, 2.6.1.100
3. 2-deoxy-scyllo-inosamine:S-adenosyl-L-methionine oxidoreductase (S-adenosyl-L-methionine cleaving) (rxn15847): S-Adenosyl-L-methionine + 2-Deoxy-scyllo-inosamine => L-Methionine + H+ + 5'-Deoxyadenosine + 2-Deoxy-3-keto-scyllo-inosamine. EC 1.1.-.-, 1.1.99.-, 1.1.99.38
4. L-glutamine:3-amino-2,3-dideoxy-scyllo-inosose aminotransferase (rxn15845): L-Glutamine + 2-Deoxy-3-keto-scyllo-inosamine <=> 2-Oxoglutaramate + 2-Deoxystreptamine. EC 2.6.1.-, 2.6.1.101
5. UDP-N-acetyl-D-glucosamine:2-deoxystreptamine N-acetyl-D-glucosaminyltransferase (rxn15848): UDP-N-acetylglucosamine + 2-Deoxystreptamine <=> UDP + H+ + 2'-N-Acetylparomamine. EC 2.4.1.-, 2.4.1.283
6. 2'-N-acetylparomamine acetylhydrolase (rxn15849): H2O + 2'-N-Acetylparomamine => Acetate + H+ + Paromamine. EC 3.5.1.-, 3.5.1.112
7. paromamine:oxygen oxidoreductase (rxn15850): O2 + H+ + Paromamine => H2O2 + 6'-Dehydro-6'-oxoparomamine. EC 1.1.3.-, 1.1.3.43
8. glutamate--6'-oxoparomanine aminotransferase (rxn23419): 2-Oxoglutarate + Neamine <=> L-Glutamate + 6'-Dehydro-6'-oxoparomamine. EC 2.6.1.-, 2.6.1.93; dG'0 1.4 +/- 0.5 kcal/mol (eQuilibrator)
9. [BtrI acyl-carrier protein]--L-glutamate ligase (rxn23473): ATP + L-Glutamate + BtrI-Acyl-Carrier-Proteins <=> ADP + Phosphate + L-Glutamyl-BtrI-Acyl-Carrier-Prtoeins. EC 6.2.1.-
10. L-glutamyl-[BtrI acyl-carrier protein] decarboxylase (rxn23474): L-Glutamyl-BtrI-Acyl-Carrier-Prtoeins <=> CO2 + GABA-ACP. EC 4.1.1.-, 4.1.1.95
11. 4-amino butanoyl-[BtrI acyl-carrier protein]--L-glutamate ligase (rxn23475): ATP + L-Glutamate + GABA-ACP <=> ADP + Phosphate + 4-gamma-glutamylamino-butanoyl-BtrI. EC 6.2.1.-, 6.2.1.39
12. 4-(L-gamma-glutamylamino)butanoyl-[BtrI acyl-carrier protein] monooxygenase (rxn23476): O2 + FMNH2 + 4-gamma-glutamylamino-butanoyl-BtrI <=> H2O + FMN + 2-H-4-G-glutamylamino-butanoyl-BtrI. EC 1.14.14.-, 1.14.14.13
13. ribostamycin:(S)-2-hydroxy-4-glutamyl-4-aminobutanoyl-[BtrI acyl-carrier protein] (S)-2-hydroxy-4-glutamyl-4-aminobutanoate transferase (rxn23477): Vistamycin + 2-H-4-G-glutamylamino-butanoyl-BtrI <=> H+ + gamma-L-Glutamyl-butirosin B + BtrI-Acyl-Carrier-Proteins. EC 2.3.2.-, 2.3.2.19
14. gamma-L-glutamyl-butirosin-B gamma-glutamyltransferase (cyclizing) (rxn15864): gamma-L-Glutamyl-butirosin B => 5-Oxoproline + Butirosin B. EC 2.3.2.-, 4.3.2.-, 4.3.2.6; dG'0 -5.5 +/- 0.6 kcal/mol (eQuilibrator)
15. R08911 (rxn15865): Butirosin B <=> Butirosin A. EC 5.1.3.-; dG'0 0.0 +/- 0.0 kcal/mol (eQuilibrator)
16. 5-phospho-alpha-D-ribose 1-diphosphate:neamine phosphoribosyltransferase (rxn15852): PRPP + Neamine <=> PPi + 5''-Phosphoribostamycin. EC 2.4.2.-, 2.4.2.49; dG'0 -3.7 +/- 0.6 kcal/mol (eQuilibrator)
17. 5''-phosphoribostamycin phosphohydrolase (rxn15853): H2O + 5''-Phosphoribostamycin => Phosphate + Vistamycin. EC 3.1.3.-, 3.1.3.88; dG'0 -6.5 +/- 0.3 kcal/mol (eQuilibrator)

Classes: Antibiotic Biosynthesis; Secondary Metabolite Biosynthesis

Contains: butirosin biosynthesis; paromamine biosynthesis II; ribostamycin biosynthesis